Pathway figure: Model for the role of CPT1C in LE/Lys anterograde transport and axon growth
Paper: Sensing of nutrients by CPT1C regulates late endosome/lysosome anterograde transport and axon growth. Marta Palomo-Guerrero, et al. eLife. 2019;8:e51063. PMC6927751, F10

Caption: In normal nutrient conditions, CPT1C is bound to malonyl-CoA and its N-terminal domain acquires the folded conformation (Nα), which enhances the transfer of kinesin-1 (KIF5) from protrudin to FYCO1, which promotes the plus-end transport of LE/Lys and axon growth. However, under energy stress, such as glucose depletion or the activation of AMPK pathway, N-regulatory domain of CPT1C switches to its extended conformation (Nβ). In this state, CPT1C does not enhance the transfer of kinesin-1 to FYCO1, and in consequence, the anterograde transport of LE/Lys is not promoted and axon growth arrested. CPT1C and protrudin are bound in both situations, but the way they interact with each other changes with metabolic stress.
